UDP-glucuronosyltransferase 2A1 (gene UGT2A1, UniProt P0DTE4, HMDBP12661); also called UDPGT 2A1, UGT2A1

Organism: Homo sapiens
EC: 2.4.1.17
Specific function: UDP-glucuronosyltransferase (UGT) that catalyzes phase II biotransformation reactions in which lipophilic substrates are conjugated with glucuronic acid to increase the metabolite's water solubility, thereby facilitating excretion into either the urine or bile (PubMed:10359671, PubMed:19858781, PubMed:18719240, PubMed:19022937, PubMed:23756265, PubMed:23288867). Essential for the elimination and detoxification of drugs, xenobiotics and endogenous compounds (PubMed:10359671, PubMed:19858781, PubMed:23756265). Catalyzes the glucuronidation of endogenous steroid hormones such as androgens (testosterone and epitestosterone) and estrogens (estradiol and epiestriol) (PubMed:18719240, PubMed:19858781, PubMed:19022937, PubMed:23288867). Contributes to bile acid (BA) detoxification by catalyzing the glucuronidation of BA substrates, which are natural detergents for dietary lipids absorption (PubMed:23756265). Shows a high affinity to aliphatic odorants such as citronellol as well as olfactory tissue specificity, and therefore may be involved in olfaction (PubMed:10359671). Shows a potential role in detoxification of toxic waste compounds in the amniotic fluid before birth, and air-born chemical after birth (PubMed:19858781).
Domains: UDPGT (PF00201)

Reactions:
Uridine diphosphate glucuronic acid + acceptor = Uridine 5'-diphosphate + acceptor beta-D-glucuronoside (experimental data)
Uridine diphosphate glucuronic acid + ROH = Uridine 5'-diphosphate + beta-D-Glucuronoside (experimental data; R01383)
reaction R02358 (experimental data)
reaction R02389 (experimental data)
reaction R02478 (experimental data)
reaction R02502 (experimental data)
all-trans-Retinoic acid + Uridine diphosphate glucuronic acid = Retinoyl b-glucuronide + Uridine 5'-diphosphate (experimental data; R02902)
reaction R03091 (experimental data)
reaction R04352 (experimental data)
2-Methoxyestrone + Uridine diphosphate glucuronic acid = 2-Methoxyestrone 3-glucuronide + Uridine 5'-diphosphate (experimental data; R04353)
reaction R04354 (experimental data)
reaction R04683 (experimental data)
reaction R07106 (experimental data)
reaction R08259 (experimental data)
reaction R08261 (experimental data)
reaction R08262 (experimental data)
reaction R08263 (experimental data)
reaction R08615 (experimental data)
reaction R09426 (experimental data)
reaction R09427 (experimental data)
Uridine diphosphate glucuronic acid + Acceptor = Uridine 5'-diphosphate + Acceptor beta-D-glucuronoside (experimental data; R09428)

Pathways:
Ascorbate and aldarate metabolism (map00053); Bile secretion (map04976); Biosynthesis of cofactors (map01240); Chemical carcinogenesis - DNA adducts (map05204); Chemical carcinogenesis - receptor activation (map05207); Drug metabolism - cytochrome P450 (map00982); Drug metabolism - other enzymes (map00983); Metabolism of xenobiotics by cytochrome P450 (map00980); Pentose and glucuronate interconversions (map00040); Porphyrin and chlorophyll metabolism (map00860); Retinol metabolism (map00830); Steroid hormone biosynthesis (map00140)

Associated metabolites:
Bile acid

Gene Ontology:
Biological process: cellular glucuronidation; response to stimulus; bile acid metabolic process; sensory perception of smell
Cellular component: endoplasmic reticulum membrane; integral to membrane
Molecular function: glucuronosyltransferase activity

References:
PMID 14702039, PMID 15815621, PMID 10359671, PMID 19858781, PMID 18719240, PMID 19022937, PMID 23756265, PMID 26220143